A compound

[Properties]
- Formula: C6H13NO5
- Exact mass: 179.0794
- Mol weight: 179.17

[Reactions]
- N-Acetyl-D-glucosamine + H2O <=> this compound + Acetate (R01200, EC 3.5.1.33)
- Acetyl-CoA + this compound <=> CoA + N-Acetyl-D-glucosamine (R01204, EC 2.3.1.3)
- ATP + this compound <=> ADP + D-Glucosamine 6-phosphate (R01961, EC 2.7.1.1, 2.7.1.8)
- this compound + Oxygen + H2O <=> 2-Amino-2-deoxy-D-gluconate + Hydrogen peroxide (R01962, EC 1.1.3.-)
- N-Sulfo-D-glucosamine + H2O <=> this compound + Sulfate (R01963, EC 3.10.1.1)
- ITP + this compound <=> IDP + D-Glucosamine 6-phosphate (R01964, EC 2.7.1.1)
- dATP + this compound <=> dADP + D-Glucosamine 6-phosphate (R01965, EC 2.7.1.1)
- this compound + D-Glucosaminide <=> D-Glucosaminide + H2O (R01966, EC 3.2.1.165)
- Protein N(pi)-phospho-L-histidine + this compound <=> Protein histidine + D-Glucosamine 6-phosphate (R02631, EC 2.7.1.-)
- this compound + Chitosan(n) <=> Chitosan(n+1) + H2O (R06225, EC 3.2.1.165)
- Chitosan(n+1) + H2O <=> Chitosan(n) + this compound (R08715, EC 3.2.1.165)
- ADP + this compound <=> AMP + D-Glucosamine 6-phosphate (R12594, EC 2.7.1.147)

[Pathways]
- Amino sugar and nucleotide sugar metabolism (map00520)
- Metabolic pathways (map01100)
- Biosynthesis of nucleotide sugars (map01250)
- Phosphotransferase system (PTS) (map02060)

[Classification]
- Compounds with biological roles > Carbohydrates > Monosaccharides > Amino sugars

The compound described above: D-Glucosamine
KEGG compound C00329
Also called: Chitosamine; 2-Amino-2-deoxy-D-glucose

[Comment]
- Same as: D04334

[Cross-references]
- CAS: 3416-24-8
- PubChem: 3623
- ChEBI: 47977
- PDB-CCD: GCS[PDBj] PA1[PDBj]
- J-GLOBAL: J10.582A
